Organism: Streptococcus equi subsp. zooepidemicus (strain MGCS10565)

Sub-pathway: L-seryl-tRNA(Sec) from L-serine and tRNA(Sec)
Step 1 of 1: Serine--tRNA ligase, gene serS (Sez_0418), UniProt B4U1C3, EC 6.1.1.11
  tRNA(Ser) + L-serine + ATP = L-seryl-tRNA(Ser) + AMP + diphosphate + H(+) [RHEA:12292]
  tRNA(Sec) + L-serine + ATP = L-seryl-tRNA(Sec) + AMP + diphosphate + H(+) [RHEA:42580]
  Location: Cytoplasm
  Function: Catalyzes the attachment of serine to tRNA(Ser). Is also able to aminoacylate tRNA(Sec) with serine, to form the misacylated tRNA L-seryl-tRNA(Sec), which will be further converted into selenocysteinyl-tRNA(Sec).
  Evidence for the pathway: by sequence model

Pathway: selenocysteinyl-tRNA(Sec) biosynthesis (aminoacyl-trna biosynthesis) in Streptococcus equi subsp. zooepidemicus (strain MGCS10565).
